Text mining of the figure suggests these Homo sapiens genes: GSC, EGFR, AN

Caption: ROS functions in Drosophila stem cells and tissue regeneration. Redox homeostasis plays important roles in the maintenance of stem cells in Drosophila. High ROS levels (highlighted in green) induce germline stem cells (GSC) differentiation via the activation of the EGF/EGFR/Erk1/2 pathway. On the other hand, reduced ROS levels (highlighted in blue) promote the overgrowth of GSC-like cells. The accumulation of ROS caused by mitochondrial fission (inhibition of Drp1) leads to an activation of the EGFR pathway in adjacent somatic cyst cells in Drosophila larval testes leading to the loss of GSCs and spermatogonia. The ROS act in a paracrine fashion to regulate normal cardiac function. In pericardial cells (PCs), ROS stimulate the downstream MKK3/p38 MAPK pathway that regulates the cardiac function of the cardiomyocytes (CMs). Apoptosis or a physical damage of the wing imaginal epithelia also leads to a ROS-induced activation of the p38 MAP kinase, which induces moderate levels of JNK-mediated Upd cytokine expression, triggering the JAK/STAT pathway activation and cell regeneration processes.
Paper: Physiological Signaling Functions of Reactive Oxygen Species in Stem Cells: From Flies to Man. Sergey A. Sinenko, et al. Front Cell Dev Biol. 2021;9:714370. PMC8377544, F4
Pathway figure: Physiological Signaling Functions of Reactive Oxygen Species in Stem Cells: From Flies to Man
